Endoplasmin (gene HSP90B1, UniProt Q95M18, BMDBP02710)

Organism: Bos taurus
Type: enzyme
EC: 3.6.4.-
General function: Posttranslational modification, protein turnover, chaperones
Specific function: Molecular chaperone that functions in the processing and transport of secreted proteins. When associated with CNPY3, required for proper folding of Toll-like receptors. Functions in endoplasmic reticulum associated degradation (ERAD). Has ATPase activity (By similarity).

Associated metabolites
Calcium